MNXR202014: reaction in the MetaNetX namespace

Reaction: diphosphate (MNXM11) + calarene (MNXM1368991) = (2E,6E)-farnesyl diphosphate (MNXM1363833)
Mass and charge balanced.
Compounds:
- diphosphate (MNXM11; chebi:33019), HO7P2, charge -3, SMILES [H]OP(=O)([O-])OP(=O)([O-])[O-]
- calarene (MNXM1368991; chebi:167398), C15H24, charge 0, SMILES CC1CCC=C2CCC3C(C3(C)C)C21C
- (2E,6E)-farnesyl diphosphate (MNXM1363833; chebi:175763), C15H25O7P2, charge -3, SMILES CC(C)=CCC/C(C)=C/CC/C(C)=C/COP(=O)([O-])OP(=O)([O-])[O-]

The same reaction in each source database:
- Rhea 73979: (2E,6E)-farnesyl diphosphate = calarene + diphosphate
